Data on one enzyme class from the literature (BRENDA) (part 4 of 6)
Reaction: ATP + sulfate = diphosphate + adenylyl sulfate
Natural substrates and products in Archaeoglobus fulgidus: ATP + sulfate <=> diphosphate + adenylylsulfate (constitutive enzyme) [Sperling 1998]
Substrates and products in Archaeoglobus fulgidus: ATP + sulfate <=> diphosphate + adenylylsulfate [Dahl 1990, Sperling 1998]
KM in Archaeoglobus fulgidus: 0.13 mM for diphosphate (pH 7.5, 85°C) [Dahl 1990]; 0.17 mM for adenosine 5'-phosphosulfate (pH 7.5, 85°C) [Dahl 1990]; 0.13 mM for diphosphate [Sperling 1998]; 0.17 mM for adenosine 5'-phosphosulfate [Sperling 1998]
Specific activity in Archaeoglobus fulgidus: 33.9 µmol/min/mg [Dahl 1990]; 1.1 µmol/min/mg (cell extract) [Sperling 1998]
Subunits in Archaeoglobus fulgidus: trimer (alpha2beta, 2 * 50000 + 1 * 53000, SDS-PAGE) [Dahl 1990]; dimer (2 * 57000, SDS-PAGE) [Sperling 1998]
Molecular weight in Archaeoglobus fulgidus: 50000 Da (alpha2beta, 2 * 50000 + 1 * 53000, SDS-PAGE) [Dahl 1990]; 53000 Da (alpha2beta, 2 * 50000 + 1 * 53000, SDS-PAGE) [Dahl 1990]; 150000 Da (gel filtration) [Dahl 1990, Sperling 1998]; 57000 Da (2 * 57000, SDS-PAGE) [Sperling 1998]
pH optimum in Archaeoglobus fulgidus: 8 [Dahl 1990]
pH range in Archaeoglobus fulgidus: 5.5-9 (in Tris-malate and Tris-HCl buffer active between pH 5.5 and pH 9.0) [Dahl 1990]
Temperature optimum in Archaeoglobus fulgidus: 90 °C [Dahl 1990]; 90 °C (wild-type enzyme) [Sperling 1998]; 100 °C (recombinant enzyme) [Sperling 1998]
pI in Archaeoglobus fulgidus: 4.3-4.4 (isoelectric focusing) [Dahl 1990]
Cloning in Archaeoglobus fulgidus: overexpression in Eacherichia coli [Sperling 1998]
Purification in Archaeoglobus fulgidus: recombinant enzyme [Sperling 1998]
Natural substrates and products in Camellia sinensis: ATP + sulfate -> diphosphate + adenylyl sulfate [Anjum 2015]
Substrates and products in Camellia sinensis: ATP + sulfate -> diphosphate + adenylylsulfate [Zhu 2008]
Cofactors in Camellia sinensis: ATP [Anjum 2015]
Metals and ions in Camellia sinensis: Mg2+ (required) [Anjum 2015]
Function in Camellia sinensis: metabolism (as the first committed step of S-assimilation, ATP-sulfurylase (ATP-S) catalyzes sulfate activation and yields the activated high-energy compound adenosine-5'-phosphosulfate that is reduced to sulfide and incorporated into cysteine. In turn, cysteine acts as a precursor or donor of reduced S for arange of S-compounds such as methionine, glutathione (GSH), homo-GSH,and phytochelatins. Schematic representation of pathway of sulfate assimilation, reaction catalyzed by ATP-sulfurylase (ATP-S), and its regulation by major factors) [Anjum 2015]; physiological function (S-compound-mediated role of enzyme ATP-S in plant stress tolerance, ATP-S-intrinsic regulation by major S-compounds, overview. Sulfur stands fourth in the list of major plant nutrients after N, P, and K, and its importance is being increasingly emphasized in agriculture and plant stress tolerance, because S-deficiency in agricultural-soils is becoming widespread globally. Plant harbored-S is metabolically inert and is of no significance if it is not efficiently assimilated into physiologically/biochemically exploitable organic forms that is performed by the process of S-assimilation involving the ATP-sulfurylase) [Anjum 2015]
Expression in Camellia sinensis: down-regulated (growth on Se enriched soil, suppresses APS1 expression levels in young (or mature) leaves and roots in Camellia sinensis) [Anjum 2015]; up-regulated (growth on Se enriched soil, induces APS2 expression levels in young (or mature) leaves and roots in Camellia sinensis) [Anjum 2015]
Source tissue in Camellia sinensis: leaf [Zhu 2008]
Molecular weight in Camellia sinensis: 40540 Da (isozyme APS1, calculated from sequence of cDNA) [Zhu 2008]; 51780 Da (isozyme APS2, calculated from sequence of cDNA) [Zhu 2008]; 61100 Da (recombinant isozyme APS1, SDS-PAGE) [Zhu 2008]; 70200 Da (recombinant isozyme APS2, SDS-PAGE) [Zhu 2008]
Cloning in Camellia sinensis: expressed in Escherichia coli BL21 (DE3) cells [Zhu 2008]
Substrates and products in Penicillium duponti: ATP + molybdate <=> diphosphate + adenylyl molybdate [Renosto 1985]; ATP + MoO42- -> AMP + adenylylmolybdate [Renosto 1985]; ATP + sulfate <=> diphosphate + adenylylsulfate [Renosto 1985, Renosto 1990]; ATP + sulfate <=> diphosphate + adenylyl sulfate [Renosto 1985]
Inhibitors (-) in Penicillium duponti: FSO3- [Renosto 1985, Renosto 1990]; S2O32- [Renosto 1985, Renosto 1990]; 3'-phosphoadenosine-5'-phosphate (strong) [Renosto 1990]
Ki in Penicillium duponti: 0.004 mM for FSO3- (pH 8.0, 30°C) [Renosto 1985]; 0.4 mM for S2O32- (pH 8.0, 30°C) [Renosto 1985]
KM in Penicillium duponti: 0.0003 mM for adenosine 5'-phosphosulfate (pH 8.0, 30°C) [Renosto 1985]; 0.03 mM for ATP (pH 8.0, 30°C, at saturating concentrations of MoO42-) [Renosto 1985]; 0.03 mM for ATP (ATP in form of MgATP2-) [Renosto 1985]; 0.08 mM for MoO42- (pH 8.0, 30°C) [Renosto 1985]; 0.19 mM for ATP (pH 8.0, 30°C, at saturating concentrations of SO42-) [Renosto 1985]; 0.19 mM for ATP (ATP in form of MgATP2-) [Renosto 1985]; 0.55 mM for SO42- (pH 8.0, 30°C) [Renosto 1985]
Subunits in Penicillium duponti: x * 66000, SDS-PAGE [Renosto 1990]
Molecular weight in Penicillium duponti: 440000 Da (gel filtration) [Renosto 1985]; 66000 Da (x * 66000, SDS-PAGE) [Renosto 1990]
Temperature optimum in Penicillium duponti: 20 °C (in a 20 min assay) [Renosto 1985]
pH stability in Penicillium duponti: 4.4 (enzyme of Penicillium chrysogenum denaturates with a rate constant nearly 100fold greater than that of the Penicillium duponti enzyme) [Renosto 1985]
Thermal stability in Penicillium duponti: 65 °C (enzyme of Penicillium chrysogenum denaturates with a rate constant nearly 100fold greater than that of the Penicillium duponti enzyme) [Renosto 1985]
Natural substrates and products in Zea mays: ATP + sulfate -> diphosphate + adenylyl sulfate [Anjum 2015]
Substrates and products in Zea mays: ATP + sulfate <=> diphosphate + adenylylsulfate [Onajobi 1973]
Cofactors in Zea mays: ATP [Anjum 2015]
Metals and ions in Zea mays: Mg2+ (required) [Anjum 2015]
Activators (+) in Zea mays: the enzyme responds to sulfate starvation, increased light irradiation, and chilling o cold stress [Anjum 2015]
KM in Zea mays: 0.00135 mM for adenosine 5'-phosphosulfate [Onajobi 1973]; 0.007 mM for diphosphate [Onajobi 1973]
Specific activity in Zea mays: 0.0000066 µmol/min/mg (formation of adenosine 5'-phosphosulfate) [Onajobi 1973]; 0.000246 µmol/min/mg (formation of ATP) [Onajobi 1973]
Function in Zea mays: metabolism (as the first committed step of S-assimilation, ATP-sulfurylase (ATP-S) catalyzes sulfate activation and yields the activated high-energy compound adenosine-5'-phosphosulfate that is reduced to sulfide and incorporated into cysteine. In turn, cysteine acts as a precursor or donor of reduced S for arange of S-compounds such as methionine, glutathione (GSH), homo-GSH,and phytochelatins. Schematic representation of pathway of sulfate assimilation, reaction catalyzed by ATP-sulfurylase (ATP-S), and its regulation by major factors) [Anjum 2015]; physiological function (S-compound-mediated role of enzyme ATP-S in plant stress tolerance, ATP-S-intrinsic regulation by major S-compounds, overview. Sulfur stands fourth in the list of major plant nutrients after N, P, and K, and its importance is being increasingly emphasized in agriculture and plant stress tolerance, because S-deficiency in agricultural-soils is becoming widespread globally. Plant harbored-S is metabolically inert and is of no significance if it is not efficiently assimilated into physiologically/biochemically exploitable organic forms that is performed by the process of S-assimilation involving the ATP-sulfurylase) [Anjum 2015]
Expression in Zea mays: up-regulated (the enzyme responds to sulfate starvation, increased light irradiation, and chilling o cold stress) [Anjum 2015]
Source tissue in Zea mays: leaf (of seedling) [Onajobi 1973]; root (of seedling) [Onajobi 1973]; seedling (root and leaf) [Onajobi 1973]
Molecular weight in Zea mays: 42000 Da (gel filtration) [Onajobi 1973]
Thermal stability in Zea mays: 100 °C (1 min, complete inactivation) [Onajobi 1973]
Storage in Zea mays: -15°C, 80% loss of activity within 1 month [Onajobi 1973]
Purification in Zea mays: partial [Onajobi 1973]
Natural substrates and products in Allochromatium vinosum: ATP + sulfate <=> diphosphate + adenylyl sulfate [Parey 2013]; diphosphate + adenylyl sulfate <=> ATP + sulfate [Parey 2013]
Metals and ions in Allochromatium vinosum: Mg2+ (required) [Parey 2013]
KM in Allochromatium vinosum: Michealis-Menten kinetics, overview [Parey 2013]; 0.0095 mM for adenylyl sulfate (recombinant enzyme, pH 8.0, 30°C) [Parey 2013]; 0.0476 mM for diphosphate (recombinant enzyme, pH 8.0, 30°C) [Parey 2013]
Specific activity in Allochromatium vinosum: 433 µmol/min/mg (purified recombinant enzyme, ATP synthesis, pH 8.0, 30°C) [Parey 2013]
Function in Allochromatium vinosum: evolution (despite different kinetic properties ATPS involved in sulfur-oxidizing and sulfate-reducing processes are not distinguishable on a structural level presumably due to the interference between functional and evolutionary processes. The sat-aprMBA gene locus in Allochromatium vinosum and other phototrophic members of the family Chromatiaceae, overview) [Parey 2013]; metabolism (sulfate assimilation also proceeds independently of Sat by a separate pathway involving a cysDN-encoded assimilatory ATP sulfurylase) [Parey 2013]; physiological function (the enzyme is dispensible for growth on reduced sulfur compounds due to the presence of an alternate sulfite-oxidizing pathway in Allochromatium vinosum) [Parey 2013]
Subunits in Allochromatium vinosum: homodimer (each subunit subdivided into three domains, the N-terminal domain I (residues 1-172) is basically built up of a beta-barrel with five antiparallel strands surrounded by alpha-helices, the catalytic domain II (residues 173-331) of a typical Rossmann-like alpha/beta structure and the small C-terminal domain III (residues 332-396) of a small three-strand beta-sheet and two alpha-helices) [Parey 2013]
pH optimum in Allochromatium vinosum: 8 (assay at) [Parey 2013]
Temperature optimum in Allochromatium vinosum: 30 °C (assay at) [Parey 2013]
Crystal structure in Allochromatium vinosum: purified native enzyme in open state with a ligand-free active site, vapor diffusion method, mixing of 0.002 ml of 10 mg/ml protein in 50 mM Tris-HCl, pH 8.0, with 0.002 ml of reservoir solution containing 1.5 M potassium sodium tartrate and 100 mM MES, pH 6.5, at 18°C, X-ray diffraction structure determination and analysis at 1.6-1.8 A resolution [Parey 2013]
Cloning in Allochromatium vinosum: gene sat, sequence comparisons, the sat gene is located in one operon and co-transcribed with the aprMBA genes for membrane-bound APS reductase, recombinant expression of His-tagged enzyme in Escherichia coli [Parey 2013]
Purification in Allochromatium vinosum: recombinant His-tagged enzyme from Escherichia coli by nickel affinity chromatography and gel filtration, native enzyme by hydrophobic interaction chromatography, ultrafiltration, dialysis, anion exchange chromatography, ultracentrifugation, and gel filtration [Parey 2013]
Natural substrates and products in Rhodovulum sulfidophilum: ATP + sulfate <=> diphosphate + adenylylsulfate (key enzyme of sulfate assimilation) [Cooper 1985]
Substrates and products in Rhodovulum sulfidophilum: ATP + sulfate <=> diphosphate + adenylylsulfate [Cooper 1985]
Inhibitors (-) in Rhodovulum sulfidophilum: 3'-phosphoadenosine-5'-phosphate [Cooper 1985]; ADP [Cooper 1985]; AMP [Cooper 1985]; S2O32- [Cooper 1985]; Sulfide [Cooper 1985]
Ki in Rhodovulum sulfidophilum: 0.0008 mM for 3'-phosphoadenosine-5'-phosphate (pH 8.0, 30°C) [Cooper 1985]; 0.4 mM for S2O32- (pH 8.0, 30°C) [Cooper 1985]; 0.66 mM for Sulfide (pH 8.0, 30°C) [Cooper 1985]; 1.15 mM for ADP (pH 8.0, 30°C) [Cooper 1985]; 2.1 mM for AMP (pH 8.0, 30°C) [Cooper 1985]
KM in Rhodovulum sulfidophilum: 0.26 mM for ATP (pH 8.0, 30°C) [Cooper 1985]; 0.33 mM for SO42- (pH 8.0, 30°C) [Cooper 1985]
Specific activity in Rhodovulum sulfidophilum: 2.47 µmol/min/mg [Cooper 1985]
Molecular weight in Rhodovulum sulfidophilum: 290000 Da (gel filtration) [Cooper 1985]
pH optimum in Rhodovulum sulfidophilum: 8 [Cooper 1985]
pH range in Rhodovulum sulfidophilum: 6.8-9.4 (the enzyme is active in Tris-buffer between pH 6.8 and 9.4) [Cooper 1985]
Temperature range in Rhodovulum sulfidophilum: 30-40 °C (full activity up to 40°C, completely inactive at 55°C) [Cooper 1985]
Natural substrates and products in Desulfomicrobium sp.: ATP + sulfate <=> diphosphate + adenylyl sulfate [Kushkevych 2015]; diphosphate + adenylyl sulfate <=> ATP + sulfate [Kushkevych 2015]
Metals and ions in Desulfomicrobium sp.: Mg2+ (required) [Kushkevych 2015]
KM in Desulfomicrobium sp.: Michaelis-Menten kinetics, substrate kinetic mechanism of ATP sulfurylase: rapid equilibrium rate equations describe ordered sequential and random sequential kinetic mechanisms, overview [Kushkevych 2015]; 1.07 mM for ATP (pH 8.0, 35°C) [Kushkevych 2015]; 2.95 mM for adenylyl sulfate (pH 8.0, 35°C) [Kushkevych 2015]; 3.13 mM for sulfate (pH 8.0, 35°C) [Kushkevych 2015]; 11.07 mM for diphosphate (pH 8.0, 35°C) [Kushkevych 2015]
Specific activity in Desulfomicrobium sp.: 0.98 µmol/min/mg (pH 8.0, 35°C, cell-free extract) [Kushkevych 2015]; 1.12 µmol/min/mg (pH 8.0, 35°C, purified soluble enzyme) [Kushkevych 2015]
Function in Desulfomicrobium sp.: metabolism (ATP sulfurylase catalyzes the first reaction in the activation of inorganic sulfate) [Kushkevych 2015]
Localisation in Desulfomicrobium sp.: soluble [Kushkevych 2015]
pH optimum in Desulfomicrobium sp.: 8-8.5 [Kushkevych 2015]
pH range in Desulfomicrobium sp.: 7-9.5 (activity range, profile overview) [Kushkevych 2015]
Temperature optimum in Desulfomicrobium sp.: 35 °C [Kushkevych 2015]
Temperature range in Desulfomicrobium sp.: 20-45 °C (activity range, profile overview) [Kushkevych 2015]
Natural substrates and products in Desulfovibrio piger: ATP + sulfate -> diphosphate + adenylyl sulfate [Kushkevych 2015]; diphosphate + adenylyl sulfate <=> ATP + sulfate [Kushkevych 2015]
Metals and ions in Desulfovibrio piger: Mg2+ (required) [Kushkevych 2015]
KM in Desulfovibrio piger: Michaelis-Menten kinetics, substrate kinetic mechanism of ATP sulfurylase: rapid equilibrium rate equations describe ordered sequential and random sequential kinetic mechanisms, overview [Kushkevych 2015]; 1.98 mM for ATP (pH 8.0, 35°C) [Kushkevych 2015]; 2.69 mM for adenylyl sulfate (pH 8.0, 35°C) [Kushkevych 2015]; 2.93 mM for sulfate (pH 8.0, 35°C) [Kushkevych 2015]; 19.41 mM for diphosphate (pH 8.0, 35°C) [Kushkevych 2015]
Specific activity in Desulfovibrio piger: 2.26 µmol/min/mg (pH 8.0, 35°C, cell-free extract) [Kushkevych 2015]; 2.94 µmol/min/mg (pH 8.0, 35°C, purified soluble enzyme) [Kushkevych 2015]
Function in Desulfovibrio piger: metabolism (ATP sulfurylase catalyzes the first reaction in the activation of inorganic sulfate) [Kushkevych 2015]
Localisation in Desulfovibrio piger: soluble [Kushkevych 2015]
pH optimum in Desulfovibrio piger: 8-8.5 [Kushkevych 2015]
pH range in Desulfovibrio piger: 5.5-9.5 (activity range, profile overview) [Kushkevych 2015]
Temperature optimum in Desulfovibrio piger: 35 °C [Kushkevych 2015]
Temperature range in Desulfovibrio piger: 20-45 °C (activity range, profile overview) [Kushkevych 2015]
Substrates and products in Euglena gracilis: ATP + sulfate <=> diphosphate + adenylylsulfate [Li 1991]
KM in Euglena gracilis: 0.001 mM for diphosphate (pH 8.8, enzyme form ATPSm) [Li 1991]; 1 mM for diphosphate (pH 8.8, enzyme form ATPSc) [Li 1991]
Specific activity in Euglena gracilis: 205.2 µmol/min/mg (enzyme form ATPSc) [Li 1991]; 237.7 µmol/min/mg (enzyme form ATPSm) [Li 1991]
Localisation in Euglena gracilis: mitochondrial membrane (enzyme form ATPSm is mainly associated with mitochondrial membrane) [Li 1991]; soluble (enzyme form ATPSc) [Li 1991]
Subunits in Euglena gracilis: monomer (1 * 52300, enzyme form ATPSc, SDS-PAGE) [Li 1991]; monomer (1 * 55000, enzyme form ATPSm, SDS-PAGE) [Li 1991]
Molecular weight in Euglena gracilis: 52300 Da (1 * 52300, enzyme form ATPSc, SDS-PAGE) [Li 1991]; 55000 Da (1 * 55000, enzyme form ATPSm, SDS-PAGE) [Li 1991]; 66000 Da (enzyme ATPSm and ATPSc, gel filtration) [Li 1991]
pH optimum in Euglena gracilis: 7.3 (enzyme form ATPSc, incorporation of SO42-) [Li 1991]; 8.8 (and a second but lower optimum at pH 7.3, enzyme form ATPSm, incorporation of SO42-) [Li 1991]
pH range in Euglena gracilis: 7-7.9 (pH 7.0: about 70% of maximal activity, pH 7.0: about 65% of maximal activity, enzyme form ATPSc, incorporation of SO42-) [Li 1991]
pI in Euglena gracilis: 5.8 (isoelectric focusing, enzyme form ATPSm) [Li 1991]; 7.9 (isoelectric focusing, enzyme form ATPSc) [Li 1991]
Purification in Euglena gracilis: enzyme form ATPSm and ATPSc [Li 1991]
Substrates and products in Allium cepa: ATP + sulfate -> diphosphate + adenylylsulfate [Cumming 2007]; ATP + sulfate -> diphosphate + adenylyl sulfate (it is shown that AcATPS1 and adenosine-5'-phopshosulfate reductase (AcAPR1) from Allium cepa form protein-protein complexes in vitro, thereby a slight stimulation AcATPS1 activity is detectable) [Cumming 2007]
Activators (+) in Allium cepa: adenosine-5'-phosphosulfate reductase 1 (slight stimulation of ATPS1 activity is noted with the addition of the 5fold volume of full-length adenosine-5'-phosphosulfate reductase 1) [Cumming 2007]
Specific activity in Allium cepa: 11.98 µmol/min/mg (ratio AcATPS1-AcAPR1 1:1) [Cumming 2007]; 12.96 µmol/min/mg (ratio AcATPS1-AcAPR1 1:0) [Cumming 2007]; 12.96 µmol/min/mg (recombinant enzyme, at 25°C) [Cumming 2007]; 15.25 µmol/min/mg (ratio AcATPS1-AcAPR1 1:5, five-fold excess of AcAPR1 slightly increases the activity of AcATPS1) [Cumming 2007]
Localisation in Allium cepa: chloroplast [Cumming 2007]
Molecular weight in Allium cepa: 50000 Da (SDS-PAGE) [Cumming 2007]; 50000 Da (SDS-PAGE and gel filtration) [Cumming 2007]; 51810 Da (calculated from sequence of cDNA) [Cumming 2007]
Cloning in Allium cepa: cloned in Escherichia coli [Cumming 2007]; expressed in Escherichia coli BL21 cells [Cumming 2007]
Purification in Allium cepa: expressed enzyme is purified by affinity chromatography using glutathione-Sepharose and subsequent ion-exchange chromatography [Cumming 2007]; glutathione-Sepharose column chromatography and Mono Q column chromatography [Cumming 2007]
Natural substrates and products in Geobacillus stearothermophilus: ATP + sulfate <=> diphosphate + adenylylsulfate (the enzyme catalyzes the first step of sulfate activation) [Onda 1996]
Substrates and products in Geobacillus stearothermophilus: ATP + sulfate <=> diphosphate + adenylylsulfate [Onda 1996]; dATP + SO42- -> diphosphate + deoxyadenylylsulfate [Onda 1996]
Metals and ions in Geobacillus stearothermophilus: Co2+ (divalent cation required: Mg2+, Mn2+ or Co2+) [Onda 1996]; Mg2+ (divalent cation required: Mg2+, Mn2+ or Co2+) [Onda 1996]; Mn2+ (divalent cation required: Mg2+, Mn2+ or Co2+) [Onda 1996]
KM in Geobacillus stearothermophilus: 0.045 mM for ATP (pH 6.0, 40°C) [Onda 1996]; 0.16 mM for dATP (pH 6.0, 40°C) [Onda 1996]; 0.2 mM for SO42- (pH 6.0, 40°C) [Onda 1996]
Specific activity in Geobacillus stearothermophilus: 7.04 µmol/min/mg [Onda 1996]
Subunits in Geobacillus stearothermophilus: dimer (2 * 44000, SDS-PAGE) [Onda 1996]
Molecular weight in Geobacillus stearothermophilus: 44000 Da (2 * 44000, SDS-PAGE) [Onda 1996]; 100000 Da (gel filtration) [Onda 1996]
pH optimum in Geobacillus stearothermophilus: 8.5-8.7 [Onda 1996]
pH range in Geobacillus stearothermophilus: 7.2-9.1 (pH 7.2: about 45% of maximal activity, pH 9.1: about 50% of maximal activity) [Onda 1996]
Thermal stability in Geobacillus stearothermophilus: 70 °C (15 min, stable below. 20% loss of activity after 1 h) [Onda 1996]
Natural substrates and products in Oryza sativa: ATP + sulfate <=> diphosphate + adenylylsulfate (the enzyme catalyzes the first step of sulfate metabolism) [Onajobi 1975]; ATP + sulfate -> diphosphate + adenylyl sulfate [Anjum 2015]
Substrates and products in Oryza sativa: ATP + sulfate <=> diphosphate + adenylylsulfate [Onajobi 1975]
Cofactors in Oryza sativa: ATP [Anjum 2015]
Metals and ions in Oryza sativa: Mg2+ (required) [Anjum 2015]
Activators (+) in Oryza sativa: AMP (activates) [Onajobi 1975]
Inhibitors (-) in Oryza sativa: ADP [Onajobi 1975]
Function in Oryza sativa: metabolism (as the first committed step of S-assimilation, ATP-sulfurylase (ATP-S) catalyzes sulfate activation and yields the activated high-energy compound adenosine-5'-phosphosulfate that is reduced to sulfide and incorporated into cysteine. In turn, cysteine acts as a precursor or donor of reduced S for arange of S-compounds such as methionine, glutathione (GSH), homo-GSH,and phytochelatins. Schematic representation of pathway of sulfate assimilation, reaction catalyzed by ATP-sulfurylase (ATP-S), and its regulation by major factors) [Anjum 2015]; physiological function (S-compound-mediated role of enzyme ATP-S in plant stress tolerance, ATP-S-intrinsic regulation by major S-compounds, overview. Sulfur stands fourth in the list of major plant nutrients after N, P, and K, and its importance is being increasingly emphasized in agriculture and plant stress tolerance, because S-deficiency in agricultural-soils is becoming widespread globally. Plant harbored-S is metabolically inert and is of no significance if it is not efficiently assimilated into physiologically/biochemically exploitable organic forms that is performed by the process of S-assimilation involving the ATP-sulfurylase) [Anjum 2015]
Source tissue in Oryza sativa: root [Onajobi 1975]
Natural substrates and products in Brassica juncea: ATP + sulfate -> diphosphate + adenylylsulfate (adenylylsulfate transgenics are more tolerant than wild-type to As(III), As(V), Cd2+, Cu2+, Hg2+, and Zn2+, but less tolerant to Mo6+ and V6+. The APS seedlings has up to 2.5-fold higher shoot concentrations of As(III), As(V), Hg2+, Mo6+, Pb2+, and V6+, and somewhat lower Cr3+ levels. Mature APS plants contained up to 2.5fold higher shoot concentrations of Cd2+, Cr3+, Cu2+, Mo6+, V6+, and W than wild type. They also contain 1.5fold to 2fold higher levels of the essential elements Fe, Mo, and S in most of the treatments) [Wangeline 2004]; ATP + sulfate -> diphosphate + adenylyl sulfate [Anjum 2015]
Substrates and products in Brassica juncea: ATP + sulfate -> diphosphate + adenylylsulfate [Wangeline 2004]
Cofactors in Brassica juncea: ATP [Anjum 2015]
Metals and ions in Brassica juncea: Mg2+ (required) [Anjum 2015]
Activators (+) in Brassica juncea: the enzyme responds to increased cadmium level, increased salinity, and infection by Phytopthorainfestans and/or Botrytiscinerea [Anjum 2015]
Function in Brassica juncea: metabolism (as the first committed step of S-assimilation, ATP-sulfurylase (ATP-S) catalyzes sulfate activation and yields the activated high-energy compound adenosine-5'-phosphosulfate that is reduced to sulfide and incorporated into cysteine. In turn, cysteine acts as a precursor or donor of reduced S for arange of S-compounds such as methionine, glutathione (GSH), homo-GSH,and phytochelatins. Schematic representation of pathway of sulfate assimilation, reaction catalyzed by ATP-sulfurylase (ATP-S), and its regulation by major factors) [Anjum 2015]; physiological function (S-compound-mediated role of enzyme ATP-S in plant stress tolerance, ATP-S-intrinsic regulation by major S-compounds, overview. Sulfur stands fourth in the list of major plant nutrients after N, P, and K, and its importance is being increasingly emphasized in agriculture and plant stress tolerance, because S-deficiency in agricultural-soils is becoming widespread globally. Plant harbored-S is metabolically inert and is of no significance if it is not efficiently assimilated into physiologically/biochemically exploitable organic forms that is performed by the process of S-assimilation involving the ATP-sulfurylase) [Anjum 2015]
Expression in Brassica juncea: up-regulated (the enzyme responds to increased cadmium level, increased salinity, and infection by Phytopthorainfestans and/or Botrytiscinerea) [Anjum 2015]
Application in Brassica juncea: agriculture (overexpression of ATP sulfurylase may be a promising approach to create plants with enhanced phytoextraction capacity for mixtures of metals) [Wangeline 2004]
Substrates and products in Thiobacillus denitrificans ATCC 25259: diphosphate + adenylyl sulfate <=> ATP + sulfate [Gay 2009]; MgATP2- + sulfate <=> Mg-diphosphate + adenylyl sulfate [Gay 2009]
KM in Thiobacillus denitrificans ATCC 25259: 0.0045 mM for adenylyl sulfate (ATP synthesis) [Gay 2009]; 0.029 mM for diphosphate (ATP synthesis) [Gay 2009]; 0.78 mM for MgATP2- (adenylyl sulfate synthesis) [Gay 2009]; 17 mM for sulfate (adenylyl sulfate synthesis) [Gay 2009]
kcat in Thiobacillus denitrificans ATCC 25259: 23.2 s-1 for sulfate (adenylyl sulfate synthesis) [Gay 2009]; 260 s-1 for adenylyl sulfate (ATP synthesis) [Gay 2009]
Specific activity in Thiobacillus denitrificans ATCC 25259: 31.5 µmol/min/mg (adenylyl sulfate synthesis) [Gay 2009]; 352 µmol/min/mg (ATP synthesis) [Gay 2009]
Cloning in Thiobacillus denitrificans ATCC 25259: His-tag version expressed in Escherichia coli BL21-DE3 [Gay 2009]
Purification in Thiobacillus denitrificans ATCC 25259: immobilized metal ion affinity chromatography [Gay 2009]
Substrates and products in Arthrospira platensis: ATP + sulfate <=> diphosphate + adenylylsulfate [Menon 1980, Menon 1979]
Metals and ions in Arthrospira platensis: Mg2+ (activates) [Menon 1980]
Inhibitors (-) in Arthrospira platensis: ATP (free ATP) [Menon 1980]; Ca2+ [Menon 1980]
Localisation in Arthrospira platensis: soluble [Menon 1979]
Source tissue in Arthrospira platensis: cell culture (maximal activity in 10-day old culture) [Menon 1979]
pH optimum in Arthrospira platensis: 7-8 [Menon 1979]
pH range in Arthrospira platensis: 6-9 (pH 6.0: about 65% of maximal activity, pH 9.0: about 65% of maximal activity) [Menon 1979]
Temperature optimum in Arthrospira platensis: 40 °C [Menon 1979]
Temperature range in Arthrospira platensis: 30-50 °C (30°C: about 35% of maximal activity, 50°C: about 75% of maximal activity) [Menon 1979]
Thermal stability in Arthrospira platensis: 100 °C (2 min, complete inactivation) [Menon 1979]
Storage in Arthrospira platensis: -6°C, enzyme is stable for over 21 days [Menon 1979]

Enzyme: EC 2.7.7.4: sulfate adenylyltransferase.
Protein in Archaeoglobus fulgidus: studied in [Dahl 1990]; DSM 4304T [Sperling 1998]
Protein in Camellia sinensis: APS2 (Q1HL01), APS1 (Q1HL02), Q1W2K0 [Zhu 2008]; APS2 (Q1HL01), APS1 (Q1HL02) (APS2 (Q1HL01): APS2; isozyme APS2, gene sat; APS1 (Q1HL02): APS1; isozyme APS1, gene sat) [Anjum 2015]
Names used in Camellia sinensis: APS1 (isozyme) [Zhu 2008]; APS2 (isozyme) [Zhu 2008]; ATP sulfurylase [Zhu 2008]; ATP: sulfate adenylyl transferase [Zhu 2008]; APS1 [Anjum 2015]; APS2 [Anjum 2015]; ATP-S [Anjum 2015]; ATP-sulfurylase [Anjum 2015]
Protein in Penicillium duponti: studied in [Renosto 1985, Renosto 1990]
Protein in Zea mays: studied in [Onajobi 1973, Anjum 2015]
Names used in Zea mays: ATP-S [Anjum 2015]; ATP-sulfurylase [Anjum 2015]
Protein in Allochromatium vinosum: sat (O66036) (gene sat) [Parey 2013]
Names used in Allochromatium vinosum: adenylsulfurylase [Parey 2013]; ATP sulfurylase [Parey 2013]; dissimilatory ATP sulfurylase [Parey 2013]; SAT [Parey 2013]
Protein in Rhodovulum sulfidophilum: studied in [Cooper 1985]
Protein in Desulfomicrobium sp.: isolated from the human large intestine [Kushkevych 2015]
Names used in Desulfomicrobium sp.: adenosine triphosphate sulfurylase [Kushkevych 2015]; ATP sulfurylase [Kushkevych 2015]; MgATP:sulfate adenylyltransferase, [Kushkevych 2015]
Protein in Desulfovibrio piger: isolated from the human large intestine [Kushkevych 2015]
Names used in Desulfovibrio piger: adenosine triphosphate sulfurylase [Kushkevych 2015]; ATP sulfurylase [Kushkevych 2015]; MgATP:sulfate adenylyltransferase, [Kushkevych 2015]
Protein in Euglena gracilis: Klebs var. bacillaris Cori, aplastidic mutant W10BSmL [Li 1991]
Protein in Allium cepa: Q9SDP4 [Cumming 2007]
Names used in Allium cepa: AcATPS1 [Cumming 2007]; ATP sulfurylase [Cumming 2007]; ATPS1 [Cumming 2007]
Protein in Geobacillus stearothermophilus: studied in [Onda 1996]
Protein in Oryza sativa: studied in [Onajobi 1975]; gene sat, two isozymes [Anjum 2015]
Names used in Oryza sativa: ATP-S [Anjum 2015]; ATP-sulfurylase [Anjum 2015]
Protein in Brassica juncea: transgenics overexpressing ATP sulfurylase [Wangeline 2004]; studied in [Anjum 2015]
Names used in Brassica juncea: ATP-S [Anjum 2015]; ATP-sulfurylase [Anjum 2015]
Protein in Thiobacillus denitrificans ATCC 25259: sat (Q3SEZ6) [Gay 2009]
Names used in Thiobacillus denitrificans ATCC 25259: ATP sulfurylase [Gay 2009]
Protein in Arthrospira platensis: studied in [Menon 1980, Menon 1979]

References:
[Renosto 1985] Renosto, F.; Schultz, T.; Re, E.; Mazer, J.; Chandler, C.J.; Barron, A.; Segel, I.H. Comparative stability and catalytic and chemical properties of the sulfate-activating enzymes from Penicillium chrysogenum (mesophile) and Penicillium duponti (thermophile) (1985), J. Bacteriol., 164, 674-683.
[Menon 1980] Menon, V.K.N.; Varma, A.K. ATP sulfurylase from Spirulina platensis - some properties (1980), Proc. Indian Natl. Sci. Acad. Part B, 46, 223-228.
[Renosto 1990] Renosto, F.; Martin, R.L.; Wailes, L.M.; Daley, L.A.; Segel, I.H. Regulation of inorganic sulfate activation in filamentous fungi. Allosteric inhibition of ATP sulfurylase by 3-phosphoadenosine-5-phosphosulfate (1990), J. Biol. Chem., 265, 10300-10308.
[Menon 1979] Menon, V.K.N.; Varma, A.K. Adenosine 5'-triphosphate sulphurylase from Spirulina platensis (1979), Experientia, 35, 854-855.
[Dahl 1990] Dahl, C.; Koch, H.G.; Keuken, O.; Trüper, H.G. Purification and characterization of ATP sulfurylase from the extremely thermophilic archaebacterial sulfate-reducer, Archaeoglobus fulgidus (1990), FEMS Microbiol. Lett., 67, 27-32.
[Cooper 1985] Cooper, B.P.; Trüper, H.G. Sulfate activation in Rhodobacter sulfidophilus (1985), Arch. Microbiol., 141, 384-391.
[Li 1991] Li, J.; Saidha, T.; Schiff, J.A. Purification and properties of two forms of ATP sulfurylase from Euglena (1991), Biochim. Biophys. Acta, 1078, 68-76.
[Onajobi 1973] Onajobi, F.D.; Cole, C.V.; Ross, C. Adenosine 5'-triphosphate-sulfurylase in corn roots and its partial purification (1973), Plant Physiol., 52, 580-584.
[Onajobi 1975] Onajobi, F.D. Effects of adenine nucleotides on rice-root adenosine triphosphate sulphurylase activity in vitro (1975), Biochem. J., 149, 301-304.
[Sperling 1998] Sperling, D.; Kappler, U.; Wynen, A.; Dahl, C.; Truper, H.G. Dissimilatory ATP sulfurylase from the hyperthermophilic sulfate reducer Archaeoglobus fulgidus belongs to the group of homo-oligomeric ATP sulfurylases (1998), FEMS Microbiol. Lett., 162, 257-264.
[Onda 1996] Onda, M.; Morimoto, A.; Simoide, A.; Iwata, K.; Nakajima, H. Purification and properties of adenosine 5'-triphosphate sulfurylase from the thermophilic bacterium Bacillus stearothermophilus (1996), Biosci. Biotechnol. Biochem., 60, 1740-1742.
[Wangeline 2004] Wangeline, A.L.; Burkhead, J.L.; Hale, K.L.; Lindblom, S.D.; Terry, N.; Pilon, M.; Pilon-Smits, E.A. Overexpression of ATP sulfurylase in Indian mustard: effects on tolerance and accumulation of twelve metals (2004), J. Environ. Qual., 33, 54-60.
[Cumming 2007] Cumming, M.; Leung, S.; McCallum, J.; McManus, M.T. Complex formation between recombinant ATP sulfurylase and APS reductase of Allium cepa (L.) (2007), FEBS Lett., 581, 4139-4147.
[Zhu 2008] Zhu, L.; Deng, W.W.; Ye, A.H.; Yu, M.; Wang, Z.X.; Jiang, C.J. Cloning of two cDNAs encoding a family of ATP sulfurylase from Camellia sinensis related to selenium or sulfur metabolism and functional expression in Escherichia coli (2008), Plant Physiol. Biochem., 46, 731-738.
[Gay 2009] Gay, S.C.; Fribourgh, J.L.; Donohoue, P.D.; Segel, I.H.; Fisher, A.J. Kinetic properties of ATP sulfurylase and APS kinase from Thiobacillus denitrificans (2009), Arch. Biochem. Biophys., 489, 110-117.
[Anjum 2015] Anjum, N.A.; Gill, R.; Kaushik, M.; Hasanuzzaman, M.; Pereira, E.; Ahmad, I.; Tuteja, N.; Gill, S.S. ATP-sulfurylase, sulfur-compounds, and plant stress tolerance (2015), Front. Plant Sci., 6, 210.
[Parey 2013] Parey, K.; Demmer, U.; Warkentin, E.; Wynen, A.; Ermler, U.; Dahl, C. Structural, biochemical and genetic characterization of dissimilatory ATP sulfurylase from Allochromatium vinosum (2013), PLoS ONE, 8, e74707.
[Kushkevych 2015] Kushkevych, I.V.; Antonyak, H.L.; Bartos, M. Kinetic properties of adenosine triphosphate sulfurylase of intestinal sulfate-reducing bacteria (2015), Ukr. Biochem. J., 86, 129-138.